Organism: Homo sapiens
Source: DisGeNet, disease

Members (19):
1. CAT, CRHR1, FKBP5, FREM3, GAD1, GAD2, GAL, GALR1, GALR2, GALR3, HTR2A, IL2, MPO, RELN, SLC6A4, SOD2, TAC1, TPH2, XDH

Category: Involutional paraphrenia